Regulon: gaf1 regulon
Species: Schizosaccharomyces pombe
Database: Gene Ontology annotations (PomBase)
Regulator gene: SPCC1902.01, DNA-binding transcription factor, nutrient sensing, zf-GATA-type Gaf1

Activated targets (1):
- isp7 (SPAC25B8.13c), 2-oxoglutarate-Fe(2+) oxygenase superfamily protein: target of DNA-binding transcription activator activity, RNA polymerase II-specific, physical interaction, during or as part of cellular response to nitrogen starvation, PMID 26152587

Repressed targets (1):
- ste11 (SPBC32C12.02), DNA-binding transcription factor Ste11: target of DNA-binding transcription repressor activity, RNA polymerase II-specific, direct assay, during or as part of negative regulation of conjugation with cellular fusion, PMID 22900017
